Dexamethasone (part 35 of 41)
Homo sapiens, Comparative Toxicogenomics Database, MeSH D003907

- avobenzone promotes the reaction [[Glucose co-treated with Dexamethasone co-treated with 1-Methyl-3-isobutylxanthine co-treated with INS1 protein] results in increased expression of PPARG mRNA] (PMID 32407875)
- dioxybenzone promotes the reaction [[Glucose co-treated with Dexamethasone co-treated with 1-Methyl-3-isobutylxanthine co-treated with INS1 protein] results in increased expression of PPARG mRNA] (PMID 32407875)
- [Glucose co-treated with Dexamethasone co-treated with 1-Methyl-3-isobutylxanthine co-treated with INS1 protein] results in increased expression of PPARG mRNA (PMID 32407875)
- oxybenzone promotes the reaction [[Glucose co-treated with Dexamethasone co-treated with 1-Methyl-3-isobutylxanthine co-treated with INS1 protein] results in increased expression of PPARG mRNA] (PMID 32407875)
- [quinoxyfen co-treated with Biotin co-treated with Pantothenic Acid co-treated with Dexamethasone co-treated with INS1 protein co-treated with 1-Methyl-3-isobutylxanthine co-treated with Thyroxine co-treated with TF protein] results in decreased expression of SDHA protein (PMID 34323617)
- [pomalidomide co-treated with Dexamethasone co-treated with afuresertib] results in decreased expression of IRF4 protein (PMID 29928335)
- [pomalidomide co-treated with Dexamethasone] results in decreased expression of IRF4 protein (PMID 29928335)
- [Dexamethasone results in increased phosphorylation of and results in increased activity of NR3C1 protein] which results in increased expression of IRF8 mRNA (PMID 18483179)
- Dexamethasone analog inhibits the reaction [Calcimycin results in increased expression of ITGAM protein] (PMID 18776917)
- Dexamethasone inhibits the reaction [Dimethyl Sulfoxide results in increased expression of ITGAM protein] (PMID 7909661)
- Dexamethasone promotes the reaction [Tretinoin results in increased expression of ITGAM protein] (PMID 7909661)
- [Dexamethasone co-treated with 8-Bromo Cyclic Adenosine Monophosphate co-treated with 1-Methyl-3-isobutylxanthine] results in increased expression of KCTD12 mRNA (PMID 16997883)
- [Dexamethasone results in increased phosphorylation of and results in increased activity of NR3C1 protein] which results in increased expression of LAD1 mRNA (PMID 18483179)
- [Dexamethasone co-treated with 8-Bromo Cyclic Adenosine Monophosphate co-treated with 1-Methyl-3-isobutylxanthine] results in increased expression of LAMA3 mRNA (PMID 16997883)
- [Dexamethasone co-treated with 8-Bromo Cyclic Adenosine Monophosphate co-treated with 1-Methyl-3-isobutylxanthine] results in increased expression of LAMP3 mRNA (PMID 16997883)
- Mifepristone inhibits the reaction [Dexamethasone results in decreased expression of LDLR mRNA] (PMID 32234517)
- Mifepristone inhibits the reaction [Dexamethasone results in decreased expression of LDLR protein] (PMID 32234517)
- MIR148A mRNA affects the reaction [Dexamethasone results in decreased expression of LDLR mRNA] (PMID 32234517)
- MIR148A mRNA affects the reaction [Dexamethasone results in decreased expression of LDLR protein] (PMID 32234517)
- Fulvestrant inhibits the reaction [Genistein inhibits the reaction [Dexamethasone results in increased expression of LEFTY1 mRNA]] (PMID 25136773)
- Genistein inhibits the reaction [Dexamethasone results in increased expression of LEFTY1 mRNA] (PMID 25136773)
- Mifepristone inhibits the reaction [Dexamethasone results in increased expression of LEFTY1 mRNA] (PMID 25136773)
- NR3C1 mutant form inhibits the reaction [Dexamethasone results in increased expression of LEFTY1 mRNA] (PMID 25136773)
- [Dexamethasone co-treated with 15-deoxy-delta(12,14)-prostaglandin J2] results in decreased secretion of LEP protein (PMID 11092516)
- [Dexamethasone co-treated with 1-Methyl-3-isobutylxanthine] results in increased expression of LEP mRNA (PMID 19186324)
- [Dexamethasone co-treated with Troglitazone] results in decreased secretion of LEP protein (PMID 11092516)
- Troglitazone inhibits the reaction [Dexamethasone results in increased expression of LEP mRNA] (PMID 10946865)
- Troglitazone inhibits the reaction [Dexamethasone results in increased secretion of LEP protein] (PMID 10946865)
- [GCS-100 co-treated with Dexamethasone] results in decreased expression of LGALS3 protein (PMID 16166312)
- [Dexamethasone co-treated with 8-Bromo Cyclic Adenosine Monophosphate co-treated with 1-Methyl-3-isobutylxanthine] results in decreased expression of LIF mRNA (PMID 16997883)
- [Dexamethasone co-treated with Genistein] results in decreased expression of LIF mRNA (PMID 25136773)
- [dihydroxy-vitamin D3 co-treated with Dexamethasone] results in increased expression of LILRB4A protein (PMID 28463086)
- Particulate Matter inhibits the reaction [[dihydroxy-vitamin D3 co-treated with Dexamethasone] results in increased expression of LILRB4A protein] (PMID 28463086)
- [Dexamethasone co-treated with 8-Bromo Cyclic Adenosine Monophosphate co-treated with 1-Methyl-3-isobutylxanthine] results in increased expression of LIMCH1 mRNA (PMID 16997883)
- [Dexamethasone co-treated with 8-Bromo Cyclic Adenosine Monophosphate co-treated with 1-Methyl-3-isobutylxanthine] results in increased expression of LMO3 mRNA (PMID 16997883)
- [Dexamethasone co-treated with 8-Bromo Cyclic Adenosine Monophosphate co-treated with 1-Methyl-3-isobutylxanthine] results in decreased expression of LOXL1 mRNA (PMID 16997883)
- [Dexamethasone co-treated with 8-Bromo Cyclic Adenosine Monophosphate co-treated with 1-Methyl-3-isobutylxanthine] results in increased expression of LPCAT1 mRNA (PMID 16997883)
- cordycepin inhibits the reaction [[Dexamethasone co-treated with Insulin co-treated with Indomethacin co-treated with 1-Methyl-3-isobutylxanthine] results in increased expression of LPL mRNA] (PMID 34575692)
- [Dexamethasone co-treated with 1-Methyl-3-isobutylxanthine] results in increased expression of LPL mRNA (PMID 19186324)
- [Dexamethasone co-treated with Insulin co-treated with Indomethacin co-treated with 1-Methyl-3-isobutylxanthine] results in increased expression of LPL mRNA (PMID 34575692)
- Rosiglitazone promotes the reaction [[Dexamethasone co-treated with 1-Methyl-3-isobutylxanthine] results in increased expression of LPL mRNA] (PMID 19186324)
- [Dexamethasone co-treated with 8-Bromo Cyclic Adenosine Monophosphate co-treated with 1-Methyl-3-isobutylxanthine] results in increased expression of LXN mRNA (PMID 16997883)
- Mifepristone inhibits the reaction [Dexamethasone results in increased expression of MAOA mRNA] (PMID 15946989)
- Plicamycin inhibits the reaction [Dexamethasone results in increased expression of MAOA mRNA] (PMID 15946989)
- MAP1LC3B protein affects the reaction [[Dexamethasone co-treated with ascorbate-2-phosphate co-treated with beta-glycerophosphoric acid] results in increased expression of RUNX2 mRNA] (PMID 23111315)
- Dexamethasone inhibits the reaction [Tetradecanoylphorbol Acetate results in increased phosphorylation of MAPK1 protein] (PMID 30696844)
- Mifepristone inhibits the reaction [Dexamethasone results in decreased expression of MAPK1 protein modified form] (PMID 18097517)
- Dexamethasone inhibits the reaction [Mitomycin results in increased activity of and results in increased phosphorylation of MAPK14 protein] (PMID 20002897)
- Dexamethasone promotes the reaction [MAPK14 protein results in increased phosphorylation of NR3C1 protein] (PMID 15817653)
- Dexamethasone results in increased phosphorylation of and results in increased activity of MAPK14 protein (PMID 15817653)
- Dexamethasone inhibits the reaction [Tetradecanoylphorbol Acetate results in increased phosphorylation of MAPK3 protein] (PMID 30696844)
- Mifepristone inhibits the reaction [Dexamethasone results in decreased expression of MAPK3 protein modified form] (PMID 18097517)
- Methotrexate inhibits the reaction [Dexamethasone results in increased expression of MAT2A mRNA] (PMID 22193356)
- Dexamethasone promotes the reaction [MGMT protein results in decreased susceptibility to Nimustine] (PMID 15481722)
- [Nimustine co-treated with Dexamethasone] results in increased expression of MGMT mRNA (PMID 15481722)
- Mifepristone inhibits the reaction [Dexamethasone results in increased expression of MIR148A mRNA] (PMID 32234517)
- Mifepristone inhibits the reaction [Dexamethasone results in increased expression of MIR17 mRNA] (PMID 34537908)
- [Polyribonucleotides results in decreased expression of MIR17 mRNA] inhibits the reaction [Dexamethasone results in increased expression of MIR17 mRNA] (PMID 34537908)
- Dexamethasone inhibits the reaction [Tetradecanoylphorbol Acetate results in increased expression of MMP1 mRNA] (PMID 20858459)
- Mifepristone inhibits the reaction [Dexamethasone results in decreased secretion of MMP1 protein] (PMID 15698539)
- [TGFB3 protein co-treated with Ascorbic Acid co-treated with Dexamethasone] results in decreased expression of MMP13 mRNA (PMID 26526931)
- Dexamethasone inhibits the reaction [sodium bisulfide results in increased expression of MMP2 mRNA] (PMID 24722316)
- Dexamethasone inhibits the reaction [sodium bisulfide results in increased expression of MMP2 protein] (PMID 24722316)
- Dexamethasone inhibits the reaction [Tetradecanoylphorbol Acetate results in increased activity of MMP2 protein] (PMID 10455257)
- Mifepristone inhibits the reaction [Dexamethasone inhibits the reaction [sodium bisulfide results in increased expression of MMP2 mRNA]] (PMID 24722316)
- Mifepristone inhibits the reaction [Dexamethasone inhibits the reaction [sodium bisulfide results in increased expression of MMP2 protein]] (PMID 24722316)
- Mifepristone inhibits the reaction [Dexamethasone results in decreased expression of MMP2 mRNA] (PMID 32619553)
- Mifepristone inhibits the reaction [Dexamethasone results in decreased expression of MMP2 protein] (PMID 32619553)
- Dexamethasone inhibits the reaction [Tetradecanoylphorbol Acetate results in increased expression of MMP3 mRNA] (PMID 20858459)
- Dexamethasone inhibits the reaction [sodium bisulfide results in increased expression of MMP9 mRNA] (PMID 24722316)
- Dexamethasone inhibits the reaction [sodium bisulfide results in increased expression of MMP9 protein] (PMID 24722316)
- Dexamethasone inhibits the reaction [Tetradecanoylphorbol Acetate results in increased activity of MMP9 protein] (PMID 10455257)
- Dexamethasone inhibits the reaction [Tetradecanoylphorbol Acetate results in increased expression of MMP9 mRNA] (PMID 30696844)
- Mifepristone inhibits the reaction [Dexamethasone inhibits the reaction [sodium bisulfide results in increased expression of MMP9 mRNA]] (PMID 24722316)
- Mifepristone inhibits the reaction [Dexamethasone inhibits the reaction [sodium bisulfide results in increased expression of MMP9 protein]] (PMID 24722316)
- [Dexamethasone co-treated with Genistein] results in increased expression of MSMB mRNA (PMID 25136773)
- Dexamethasone promotes the reaction [Genistein results in increased expression of MSMB mRNA] (PMID 25136773)
- Dexamethasone inhibits the reaction [Paraquat results in increased expression of MT1A protein] (PMID 7532385)
- Dexamethasone promotes the reaction [Methylcholanthrene results in increased expression of MT2A mRNA] (PMID 23994556)
- Dexamethasone promotes the reaction [Tetrachlorodibenzodioxin results in increased expression of MT2A mRNA] (PMID 23994556)
- Methylcholanthrene promotes the reaction [Dexamethasone results in increased expression of MT2A mRNA] (PMID 23994556)
- NR3C1 protein affects the reaction [Dexamethasone promotes the reaction [Methylcholanthrene results in increased expression of MT2A mRNA]] (PMID 23994556)
- NR3C1 protein affects the reaction [Dexamethasone results in increased expression of MT2A mRNA] (PMID 23994556)
- NR3C1 protein affects the reaction [Methylcholanthrene promotes the reaction [Dexamethasone results in increased expression of MT2A mRNA]] (PMID 23994556)
- Tetrachlorodibenzodioxin promotes the reaction [Dexamethasone results in increased expression of MT2A mRNA] (PMID 23994556)
- [Dexamethasone co-treated with ascorbate-2-phosphate co-treated with beta-glycerophosphoric acid] affects the phosphorylation of MTOR protein (PMID 23111315)
- dorsomorphin inhibits the reaction [[Dexamethasone co-treated with ascorbate-2-phosphate co-treated with beta-glycerophosphoric acid] affects the phosphorylation of MTOR protein] (PMID 23111315)
- MTOR protein affects the reaction [[Dexamethasone co-treated with ascorbate-2-phosphate co-treated with beta-glycerophosphoric acid] affects the phosphorylation of RPS6KB1 protein] (PMID 23111315)
- Sirolimus inhibits the reaction [[Dexamethasone co-treated with ascorbate-2-phosphate co-treated with beta-glycerophosphoric acid] affects the phosphorylation of MTOR protein] (PMID 23111315)
- [Dexamethasone co-treated with 8-Bromo Cyclic Adenosine Monophosphate co-treated with 1-Methyl-3-isobutylxanthine] results in increased expression of MUC1 mRNA (PMID 16997883)
- Mifepristone inhibits the reaction [Dexamethasone results in increased expression of MUC1 protein] (PMID 9949172)
- Glucose affects the reaction [Dexamethasone results in increased expression of MYC mRNA] (PMID 2558650)
- Ginkgo biloba extract inhibits the reaction [Dexamethasone results in increased expression of MYOC protein] (PMID 19064852)
- Dexamethasone inhibits the reaction [Tetradecanoylphorbol Acetate results in increased expression of NCF1 mRNA] (PMID 9794432)
- [Dexamethasone co-treated with 8-Bromo Cyclic Adenosine Monophosphate co-treated with 1-Methyl-3-isobutylxanthine] results in decreased expression of NCF2 mRNA (PMID 16997883)
- [Dexamethasone co-treated with NCOA1 protein] results in increased activity of NR3C1 protein (PMID 22227104)
- [Dexamethasone co-treated with Genistein] results in decreased expression of NEUROG1 mRNA (PMID 25136773)
- [2-methyl-2H-pyrazole-3-carboxylic acid (2-methyl-4-o-tolylazophenyl)amide co-treated with Dexamethasone] affects the localization of NFE2L2 protein (PMID 35405071)
- Dexamethasone inhibits the reaction [TNF protein affects the localization of NFKB1 protein] (PMID 10344522)
- Dexamethasone inhibits the reaction [TNF protein results in increased activity of NFKB1 protein] (PMID 15489888)
- Dexamethasone inhibits the reaction [TNF protein results in increased activity of [NFKB1 protein binds to RELA protein]] (PMID 15489888)
- bisphenol S promotes the reaction [Dexamethasone results in increased expression of NFKBIA mRNA] (PMID 28916285)
- [Dexamethasone co-treated with Bortezomib] results in increased expression of NFKBIA mRNA (PMID 23063726)
- [Dexamethasone co-treated with Bortezomib] results in increased phosphorylation of NFKBIA protein (PMID 23063726)
- Dexamethasone inhibits the reaction [Bortezomib results in increased degradation of NFKBIA protein] (PMID 23063726)
- Dexamethasone inhibits the reaction [lipopolysaccharide, Escherichia coli O111 B4 results in increased phosphorylation of NFKBIA protein] (PMID 30924981)
- Dexamethasone inhibits the reaction [TNF protein results in increased degradation of NFKBIA protein] (PMID 15489888)
- [Dexamethasone co-treated with 8-Bromo Cyclic Adenosine Monophosphate co-treated with 1-Methyl-3-isobutylxanthine] results in increased expression of NKX2-1 mRNA (PMID 16997883)
- [Thalidomide co-treated with Dexamethasone] results in increased expression of NPPB protein (PMID 18414984)
- Dexamethasone inhibits the reaction [Genistein results in increased expression of NPPC mRNA] (PMID 25136773)
- Dexamethasone binds to and results in increased activity of NR1I2 protein (PMID 16054614)
- Ketoconazole inhibits the reaction [Dexamethasone results in increased expression of NR1I3 mRNA] (PMID 16608920)
- Mifepristone inhibits the reaction [Dexamethasone results in increased expression of NR1I3 mRNA] (PMID 16608920)
- 1,2-bis(2-aminophenoxy)ethane N,N,N',N'-tetraacetic acid acetoxymethyl ester inhibits the reaction [Dexamethasone results in increased phosphorylation of NR3C1 protein] (PMID 18483179)
- 15-deoxy-delta(12,14)-prostaglandin J2 inhibits the reaction [Dexamethasone binds to NR3C1 protein] (PMID 15187150)
- 2,4,5,2',5'-pentachlorobiphenyl metabolite inhibits the reaction [Dexamethasone results in increased activity of NR3C1 protein] (PMID 21782008)
- 4,4'-bisphenol F inhibits the reaction [Dexamethasone binds to NR3C1 protein] (PMID 28078411)
- 4,4'-bisphenol F inhibits the reaction [Dexamethasone results in increased activity of NR3C1 protein] (PMID 25576683)
- arsenite inhibits the reaction [Dexamethasone binds to NR3C1 protein] (PMID 2298732)
- Benzo(a)pyrene affects the reaction [Dexamethasone affects the expression of NR3C1 mRNA] (PMID 19463884)
- benzyloxycarbonylleucyl-leucyl-leucine aldehyde inhibits the reaction [Dexamethasone results in increased degradation of NR3C1 protein] (PMID 20619282)
- bisphenol A analog inhibits the reaction [Dexamethasone binds to NR3C1 protein] (PMID 28078411)
- bisphenol A diglycidyl ether promotes the reaction [Dexamethasone binds to NR3C1 protein] (PMID 15187150)
- bisphenol AF inhibits the reaction [Dexamethasone binds to NR3C1 protein] (PMID 28078411)
- bisphenol A inhibits the reaction [Dexamethasone binds to NR3C1 protein] (PMID 28078411)
- bisphenol A inhibits the reaction [Dexamethasone results in increased activity of NR3C1 protein] (PMID 25576683, 26196221)
- bisphenol B inhibits the reaction [Dexamethasone binds to NR3C1 protein] (PMID 28078411)
- bisphenol S inhibits the reaction [Dexamethasone binds to NR3C1 protein] (PMID 28078411)
- bisphenol Z inhibits the reaction [Dexamethasone binds to NR3C1 protein] (PMID 28078411)
- Cadmium inhibits the reaction [Dexamethasone binds to NR3C1 protein] (PMID 2298732)
- Citalopram inhibits the reaction [Dexamethasone results in increased expression of NR3C1 mRNA] (PMID 24316275)
- Curcumin inhibits the reaction [Dexamethasone results in increased phosphorylation of NR3C1 protein] (PMID 18483179)
- Dexamethasone binds to and affects the localization of NR3C1 protein (PMID 15705660, 34500009)
- Dexamethasone binds to and results in increased activity of and results in increased localization of and results in increased degradation of NR3C1 protein (PMID 20619282)
- Dexamethasone binds to and results in increased activity of NR3C1 protein (PMID 11861974, 15382119, 15933212)
- [Dexamethasone binds to and results in increased activity of NR3C1 protein] which binds to SERPINA6 promoter (PMID 22932886)
- [Dexamethasone binds to and results in increased activity of NR3C1 protein] which results in decreased expression of SERPINA6 mRNA (PMID 22932886)
- [Dexamethasone co-treated with arsenite] affects the activity of NR3C1 protein (PMID 33129825)
- Dexamethasone inhibits the reaction [Tetrachlorodibenzodioxin results in decreased expression of NR3C1 protein] (PMID 17552871)
- Dexamethasone promotes the reaction [Estradiol results in decreased expression of NR3C1 mRNA] (PMID 23183181)
- Dexamethasone promotes the reaction [NR3C1 protein binds to NR5A1 promoter] (PMID 35246761)
- Dexamethasone promotes the reaction [NR3C1 protein binds to TSC22D3 promoter] (PMID 25136773)
- Dexamethasone results in increased expression of and affects the localization of NR3C1 protein (PMID 34537908, 35246761)
- Dexamethasone results in increased localization of and results in increased activity of NR3C1 protein mutant form (PMID 20619282)
- Dexamethasone results in increased localization of and results in increased phosphorylation of NR3C1 protein (PMID 22205926)
- Dexamethasone results in increased phosphorylation of and results in increased activity of NR3C1 protein (PMID 18483179)
- [Dexamethasone results in increased phosphorylation of and results in increased activity of NR3C1 protein] which results in increased expression of TSC22D3 mRNA (PMID 18483179)
- [Dexamethasone results in increased susceptibility to arsenite] which affects the activity of NR3C1 protein (PMID 33129825)
- [Diethylhexyl Phthalate co-treated with diisononyl phthalate] promotes the reaction [Dexamethasone results in increased activity of NR3C1 protein] (PMID 32998617)
- Diethylhexyl Phthalate promotes the reaction [Dexamethasone results in increased activity of NR3C1 protein] (PMID 32998617)
- diisononyl phthalate promotes the reaction [Dexamethasone results in increased activity of NR3C1 protein] (PMID 32998617)
- Dithiothreitol inhibits the reaction [arsenite inhibits the reaction [Dexamethasone binds to NR3C1 protein]] (PMID 2298732)
- Dithiothreitol inhibits the reaction [Thiram inhibits the reaction [Dexamethasone binds to NR3C1 protein]] (PMID 16857225)
- [Estradiol co-treated with Dexamethasone] inhibits the reaction [NR3C1 protein binds to TSC22D3 promoter] (PMID 23183181)
- Genistein inhibits the reaction [Dexamethasone promotes the reaction [NR3C1 protein binds to TSC22D3 promoter]] (PMID 25136773)
- Ketoconazole inhibits the reaction [Dexamethasone binds to and results in increased activity of NR3C1 protein] (PMID 16608920)
- Melatonin inhibits the reaction [Dexamethasone results in increased activity of NR3C1 protein] (PMID 15813899)
- Melatonin promotes the reaction [Dexamethasone results in decreased expression of NR3C1 mRNA] (PMID 10463946)
- Methylmercury Compounds inhibits the reaction [Dexamethasone results in increased activity of NR3C1 protein] (PMID 29499248)
- Miconazole inhibits the reaction [Dexamethasone binds to and results in increased activity of NR3C1 protein] (PMID 16608920)
- [Mifepristone binds to and results in decreased activity of NR3C1 protein] which results in decreased susceptibility to Dexamethasone (PMID 24091107)
- Mifepristone inhibits the reaction [Dexamethasone affects the localization of NR3C1 protein] (PMID 34273429)
- Mifepristone inhibits the reaction [Dexamethasone binds to and results in increased activity of NR3C1 protein] (PMID 16608920)
- Mifepristone inhibits the reaction [Dexamethasone results in decreased expression of NR3C1 mRNA] (PMID 19022236)
- Mifepristone inhibits the reaction [Dexamethasone results in increased activity of NR3C1 protein] (PMID 30364229)
- monobutyl phthalate inhibits the reaction [Dexamethasone affects the localization of NR3C1 protein] (PMID 34273429)
- [Mustard Gas results in increased alkylation of Dexamethasone] which results in decreased expression of NR3C1 mRNA (PMID 31515601)
- NR3C1 gene mutant form results in decreased susceptibility to Dexamethasone (PMID 1704018)
- NR3C1 mutant form inhibits the reaction [Dexamethasone results in increased expression of TSC22D3 mRNA] (PMID 25136773)
- NR3C1 protein affects the reaction [Dexamethasone results in increased expression of TAT mRNA] (PMID 35589016)
- NR3C1 protein affects the reaction [Dexamethasone results in increased expression of TAT protein] (PMID 35589016)
- NR3C1 protein affects the reaction [Dexamethasone results in increased phosphorylation of PTK2B protein] (PMID 18515658)
- NR3C1 protein affects the susceptibility to Dexamethasone (PMID 23658782)
- NR3C1 protein alternative form inhibits the reaction [Dexamethasone results in increased activity of NR3C1 protein alternative form] (PMID 15755863)
- [NR3C1 protein co-treated with Dexamethasone] results in decreased susceptibility to Methylcholanthrene (PMID 24091107)
- NR3C1 protein promotes the reaction [Dexamethasone results in decreased expression of NR5A1 mRNA] (PMID 35246761)
- NR3C1 protein promotes the reaction [Dexamethasone results in decreased expression of NR5A1 protein] (PMID 35246761)
- NR3C1 protein promotes the reaction [Dexamethasone results in decreased expression of STAR mRNA] (PMID 35246761)
- NR3C1 protein promotes the reaction [Dexamethasone results in decreased expression of STAR protein] (PMID 35246761)
- NR3C1 protein results in increased susceptibility to Dexamethasone (PMID 32619553)
- Paraquat inhibits the reaction [Dexamethasone results in increased activity of NR3C1 protein] (PMID 26196221)
- Parathion inhibits the reaction [Dexamethasone results in increased activity of NR3C1 protein] (PMID 26196221)
- PCB 180 metabolite inhibits the reaction [Dexamethasone results in increased activity of NR3C1 protein] (PMID 21782008)
- Pertussis Toxin inhibits the reaction [Melatonin inhibits the reaction [Dexamethasone results in increased activity of NR3C1 protein]] (PMID 15813899)
- PPP2CA protein promotes the reaction [Dexamethasone results in increased localization of and results in increased phosphorylation of NR3C1 protein] (PMID 22205926)
- SB 203580 inhibits the reaction [Dexamethasone results in increased phosphorylation of NR3C1 protein] (PMID 15817653)
- Selenious Acid inhibits the reaction [Dexamethasone binds to NR3C1 protein] (PMID 2298732)
- tetrabromobisphenol A inhibits the reaction [Dexamethasone results in increased activity of NR3C1 protein] (PMID 25576683)
- [Tetrachlorodibenzodioxin co-treated with Dexamethasone] results in decreased expression of NR3C1 (PMID 19356061)
- Thiram inhibits the reaction [Dexamethasone binds to NR3C1 protein] (PMID 16857225)
- Tolterodine Tartrate inhibits the reaction [Dexamethasone results in increased expression of NR3C1 mRNA] (PMID 24316275)
- [Ursodeoxycholic Acid co-treated with Dexamethasone] promotes the reaction [NR3C1 protein binds to SLC4A2 promoter alternative form] (PMID 18188457)
- [Ursodeoxycholic Acid co-treated with Dexamethasone] results in increased localization of NR3C1 protein (PMID 18188457)
- [Dexamethasone co-treated with 8-Bromo Cyclic Adenosine Monophosphate] results in increased expression of NR3C2 mRNA (PMID 23275455)
- [Ascorbic Acid co-treated with beta-glycerophosphoric acid co-treated with Dexamethasone] results in decreased expression of NSD2 mRNA (PMID 26424790)
- N-(oxo-5,6-dihydrophenanthridin-2-yl)-N,N-dimethylacetamide hydrochloride inhibits the reaction [Dexamethasone results in decreased expression of OAS1 mRNA] (PMID 31209803)
- PARG mRNA inhibits the reaction [[Dexamethasone co-treated with ascorbate-2-phosphate co-treated with beta-glycerophosphoric acid co-treated with Cholecalciferol] results in increased expression of PARP1 protein] (PMID 22940495)
- PARG mRNA inhibits the reaction [[Dexamethasone co-treated with ascorbate-2-phosphate co-treated with beta-glycerophosphoric acid co-treated with Cholecalciferol] results in increased expression of SPP1 mRNA] (PMID 22940495)
- PARG mRNA promotes the reaction [[Dexamethasone co-treated with ascorbate-2-phosphate co-treated with beta-glycerophosphoric acid co-treated with Cholecalciferol] results in increased expression of RUNX2 mRNA] (PMID 22940495)
- [Dexamethasone co-treated with ascorbate-2-phosphate co-treated with beta-glycerophosphoric acid co-treated with Cholecalciferol] results in increased expression of PARP1 protein modified form (PMID 22940495)
- Dexamethasone inhibits the reaction [TNFSF10 protein results in increased cleavage of PARP1 protein] (PMID 16144937)
- Dexamethasone promotes the reaction [2-(1H-indazol-4-yl)-6-(4-methanesulfonylpiperazin-1-ylmethyl)-4-morpholin-4-ylthieno(3,2-d)pyrimidine results in increased cleavage of PARP1 protein] (PMID 23318440)
- PARP1 mRNA promotes the reaction [[Dexamethasone co-treated with ascorbate-2-phosphate co-treated with beta-glycerophosphoric acid co-treated with Cholecalciferol] results in increased expression of RUNX2 mRNA] (PMID 22940495)
- [Mifepristone co-treated with Dexamethasone] results in decreased expression of PCK1 mRNA (PMID 34273429)
- Mifepristone inhibits the reaction [Dexamethasone results in increased expression of PCK1 protein] (PMID 34273429)
- [monobutyl phthalate co-treated with Dexamethasone] results in increased expression of PCK1 mRNA (PMID 34273429)
- monobutyl phthalate promotes the reaction [Dexamethasone results in increased expression of PCK1 protein] (PMID 34273429)
- bafilomycin A1 inhibits the reaction [Dexamethasone results in decreased expression of PCNA mRNA] (PMID 33359579)
- PDCD5 protein results in increased susceptibility to Dexamethasone (PMID 20693715)
- [Dexamethasone co-treated with 8-Bromo Cyclic Adenosine Monophosphate co-treated with 1-Methyl-3-isobutylxanthine] results in decreased expression of PDLIM4 mRNA (PMID 16997883)
- [Dexamethasone co-treated with 8-Bromo Cyclic Adenosine Monophosphate co-treated with 1-Methyl-3-isobutylxanthine] results in increased expression of PECAM1 mRNA (PMID 16997883)
- [Ascorbic Acid co-treated with beta-glycerophosphoric acid co-treated with Dexamethasone] results in increased expression of PHF2 mRNA (PMID 26424790)
- Dexamethasone inhibits the reaction [Lipopolysaccharides results in increased expression of PLA1A mRNA] (PMID 20573295)
- Dexamethasone inhibits the reaction [Histamine results in increased expression of PLA2G4A mRNA] (PMID 9609743)
- Dexamethasone inhibits the reaction [Lipopolysaccharides results in increased expression of PLA2G4A mRNA] (PMID 20573295)
- POLDIP3 gene polymorphism results in increased susceptibility to Dexamethasone (PMID 20400291)
- Dexamethasone inhibits the reaction [Crack Cocaine results in increased secretion of POMC protein] (PMID 10780258)
- Dexamethasone inhibits the reaction [POMC protein results in increased abundance of Aldosterone] (PMID 3015796)
- POMC affects the susceptibility to Dexamethasone (PMID 1459535)
- Dexamethasone inhibits the reaction [Particulate Matter results in increased expression of POSTN mRNA] (PMID 35335934)
- cordycepin inhibits the reaction [[Dexamethasone co-treated with Insulin co-treated with Indomethacin co-treated with 1-Methyl-3-isobutylxanthine] results in increased expression of PPARG mRNA] (PMID 34575692)
- [Dexamethasone co-treated with 1-Methyl-3-isobutylxanthine] results in increased expression of PPARG mRNA (PMID 19186324)
- [Dexamethasone co-treated with Insulin co-treated with Indomethacin co-treated with 1-Methyl-3-isobutylxanthine] results in increased expression of PPARG mRNA (PMID 34575692)
